Metabolic network of the central carbon metabolism and amino acids synthesis pathways of S
Bridging the gap between gene expression and metabolic phenotype via kinetic models. Francisco G Vital-Lopez, et al. BMC Syst Biol. 2013;7:63-63. PMC3733621, F2

Metabolic network of the central carbon metabolism and amino acids synthesis pathways of S. cerevisiae. The network includes glycolysis, the pentose phosphate pathway (PPP), the citric acid cycle, and pathways for the synthesis of biomass precursors (i.e., amino acids, carbohydrates, lipids, and RNA). The figure shows a simplified diagram of the network. The actual network has 75 metabolites and 125 reactions.
